enabled by atp13a2 Drer
Organism: Danio rerio
Type: Gene Ontology causal activity model
Gene products: atp13a2

Activities:
1. activity of atp13a2 [PMID 32954262]
   is causally upstream of or within stress response to metal ion [PMID 32954262]

2. activity of atp13a2 [PMID 32954262]
   is causally upstream of or within cellular response to manganese ion [PMID 32954262]
Other statements:
- atp13a2
- cellular response to manganese ion
- molecular_function
- stress response to metal ion